Pathway figure: The DOXP pathway for biosynthesis of the isoprenoid precursors IPP and DMAPP in E
Paper: Evidence of a Role for LytB in the Nonmevalonate Pathway of Isoprenoid Biosynthesis. Francis X. Cunningham, et al. J Bacteriol. 2000 Oct;182(20):5841-5848. PMC94708, F1

Caption: The DOXP pathway for biosynthesis of the isoprenoid precursors IPP and DMAPP in E. coli. Gene products implicated in the pathway are boxed. The order of the reactions catalyzed by the products of ygbB, ygbP, and ychB is uncertain. Later reaction steps in the pathway remain to be determined. Note that a gene encoding IPI, although present in E. coli, is not routinely found in organisms that utilize the DOXP pathway (Table ). The plasmid pAC-LYC (), shown to the lower right, encodes enzymes (products of the crtE, crtB, and crtI genes) that lead to the synthesis of the pink isoprenoid lycopene from IPP and DMAPP. Cm, chloramphenicol resistance gene; G-3-P, d-glyceraldehyde-3-phosphate; GAPD, glyceraldehyde-3-phosphate dehydrogenase.
